L-valine biosynthesis in Syntrophus aciditrophicus (strain SB)

Class: Amino-acid biosynthesis

Sub-pathway: L-valine from pyruvate
Step 3 of 4: Dihydroxy-acid dehydratase, gene ilvD (SYNAS_29760), UniProt Q2LXP6, EC 4.2.1.9
  (2R)-2,3-dihydroxy-3-methylbutanoate => 3-methyl-2-oxobutanoate + H2O [RHEA:24809]
  (2R,3R)-2,3-dihydroxy-3-methylpentanoate => (S)-3-methyl-2-oxopentanoate + H2O [RHEA:27694]
  Cofactors: [2Fe-2S] cluster, Mg(2+)
  Evidence for the pathway: by sequence model
